# Nitrendipine Action Pathway (New) (SMP0126301, PW127893)

Organism: Homo sapiens
Category: Drug Action

## Summary
Nitrendipine is a dihydropyridine calcium channel blocker indicated in the treatment of arterial hypertension. Nitrendipine is a calcium channel blocker with marked vasodilator action. It is an effective antihypertensive agent and differs from other calcium channel blockers in that it does not reduce glomerular filtration rate and is mildly natriuretic, rather than sodium retentive. By deforming the channel, inhibiting ion-control gating mechanisms, and/or interfering with the release of calcium from the sarcoplasmic reticulum, Nitrendipine inhibits the influx of extracellular calcium across the myocardial and vascular smooth muscle cell membranes. It targets the alpha-1C, alpha-2/delta-1, beta-2, alpha-1D, and alpha-1S subunits of the channel. The decrease in intracellular calcium inhibits the contractile processes of the myocardial smooth muscle cells, causing dilation of the coronary and systemic arteries, increased oxygen delivery to the myocardial tissue, decreased total peripheral resistance, decreased systemic blood pressure, and decreased afterload. Nitrendipine is administered as an oral tablet. Some side effects of using nitrendipine may include headache, flushing, anxiety, and dizziness.

## Proteins
Myosin light chain kinase, smooth muscle (MYLK, Q15746); Voltage-dependent L-type calcium channel subunit beta-1 (CACNB1, Q02641); Voltage-dependent L-type calcium channel subunit alpha-1C (CACNA1C, Q13936); Myosin light chain 3 (MYL3, P08590); Inositol 1,4,5-trisphosphate receptor type 1 (ITPR1, Q14643); Voltage-dependent calcium channel subunit alpha-2/delta-1 (CACNA2D1, P54289); Calmodulin; Kinase

## Genes in the diagram
PPP1CB, CALM1

## Compounds and other labels in the diagram
Activation; Calcium; Inhibition; Magnesium; Manganese; Nitrendipine; Protein

## References
PMID 29126136, PMID 3797422, PMID 8621376, PMID 3417683, PMID 3357795, PMID 2789520, PMID 10198165, PMID 8575746, PMID 9160829, PMID 6385987, PMID 7925473, PMID 12508121, PMID 2843813